Automatic matches of the figure's words to Homo sapiens gene names (unchecked): GCK, TNMD, MAP3K1, CHUK

Caption: Proposed model. Based on our findings, the following model is proposed for TNFα-induced TRAF2-mediated activation of diverse signaling pathways: first, upon TNFα treatment, TRAF2 is recruited to TNFR through TRADD where TRAF2, in turn, recruits upstream kinase(s) and activates the IKK signaling pathway; independently, TRAF2 undergoes Ubc13-dependent ubiquitination, which induces its translocation to the insoluble membrane rafts, where it is likely to recruit upstream kinases (e.g. MEKK1 and GCK). Although the complex assembled within the lipid rafts may suffice for the activation of JNK per se, further translocation of TRAF2 to insoluble cytoskeletal (or other cytosolic positioned) fraction occurs to bring JNK to necessary substrates (i.e. paxillin). It is also possible that localization within the insoluble portion serves to limit the duration of JNK activity. Neither ubiquitination, nor TRAF2 RING activity or translocation is required for the activation of p38 or IKK, indicating that the latter are subjected to alternate regulatory quos.
Paper: Ubiquitination and translocation of TRAF2 is required for activation of JNK but not of p38 or NF-κB. Hasem Habelhah, et al. EMBO J. 2004 Jan 28;23(2):322-332. PMC1271753, F7
Pathway figure: Proposed model
